Pathway figure: Detailed Overview of Immune Escape, Antibody Escape, Partial Vaccine Escape of SARS-CoV-2 and Their Emerging Variants With Escape Mutations
Paper: A Detailed Overview of Immune Escape, Antibody Escape, Partial Vaccine Escape of SARS-CoV-2 and Their Emerging Variants With Escape Mutations. Chiranjib Chakraborty, et al. Front Immunol. 2022;13:801522. PMC8863680, F2
Candidate Homo sapiens genes, from OCR of the figure and alias matching: MAVS, TBK1, IRF3, TYK2, JAK1, STAT2, IRF9

Caption: SARS-CoV-2 innate immune evasion by interfering with the IFN signaling pathway.
